Mmp2 (MGI:MGI:97009)
Organism: Mus musculus
Type: Gene Ontology causal activity model

Annotated activities:
- Mmp2 has metalloendopeptidase activity [PMID 15212943]
- Mmp2 acts causally upstream of or within cellular response to amino acid stimulus (occurs in liver) [PMID 20548288]
- Mmp2 acts causally upstream of or within blood vessel maturation (results in maturation of venous system) [PMID 11747814]
- Mmp2 acts causally upstream of or within cellular response to reactive oxygen species [PMID 17561096]
- Mmp2 acts causally upstream of or within intramembranous ossification [PMID 17440987]
- Mmp2 acts causally upstream of or within collagen catabolic process (input Col1a1) [PMID 17440987]
- Mmp2 acts causally upstream of or within bone trabecula formation (results in formation of anatomical entity long bone) [PMID 17440987]
- Mmp2 acts causally upstream of or within positive regulation of innate immune response [PMID 22509276]
- Mmp2 acts causally upstream of or within embryo implantation [PMID 18556655]
- Mmp2 acts causally upstream of or within positive regulation of smooth muscle cell proliferation [PMID 17561096]
- Mmp2 acts causally upstream of or within response to hypoxia (occurs in smooth muscle cell; occurs in thoracic aorta) [PMID 17382917]
- Mmp2 acts causally upstream of or within skeletal system morphogenesis [PMID 17440987]
- Mmp2 acts causally upstream of or within face morphogenesis [PMID 17440987]
- Mmp2 acts causally upstream of or within blood vessel maturation (results in maturation of arterial system) [PMID 11747814]
Other statements:
- Mmp2 (located in cytoplasm) [PMID 22509276]
- Mmp2 (located in extracellular region) [PMID 18492766]
- Mmp2 (located in extracellular region) [PMID 22509276]
- Mmp2 (located in mitochondrion (part of heart)) [PMID 22509276]
- Mmp2 (located in plasma membrane (part of heart left ventricle; part of cardiac muscle cell)) [PMID 17349656]
- Mmp2 (located in sarcomere (part of heart left ventricle; part of cardiac muscle cell)) [PMID 17349656]